Operon: rbn
Species: Escherichia coli K-12 MG1655
Database: RegulonDB 14.5
Location: 2381608-2382525, forward strand
Promoter sequences: the transcription start is the capital letter

Genes in order:
1. rbn (b2268): ribonuclease BN

Transcription units:
- rbn, from promoter rbnp (sigma70), start -26 from rbn, sequence gcagatcttgccattcaatcataatgctctccttttagatgtatgccttatactagccggAatattttttgaaacgtgatg. Weak evidence.
